Pathway figure: The KEGG “TGFB Signaling Pathway” showing differentially regulated genes for the Alizarin (+) treatments (TCPS_OS, PCL_NF, PDLLA_NF)
Paper: Development of methods for detecting the fate of mesenchymal stem cells regulated by bone bioactive materials. Jiang Le, et al. Bioact Mater. 2021 Mar;6(3):613-626. PMC7508719, Fig. 4
Possible Homo sapiens genes, matched automatically to the figure's text: ID1, ID2, BMP6, THBS2, COMP, THBS1, LTBP1, DCN, FST, CDKN2B

Caption: Schematic of the KEGG “TGF-β Signaling Pathway” showing differentially regulated genes for the Alizarin (+) treatments (TCPS_OS, PCL_NF, PDLLA_NF). Values are from median normalization to 6-treatments (PCL_NF, PCL_SC, PDLLA_NF, PDLLA_SC, TCPS, TCPS_OS). Red boxes indicate up-regulation and green boxes indicate down-regulation of genes relative to TCPS. Shading of the boxes indicates the magnitude of the log2 fold change relative to TCPS using values calculated in (determined as follows: log2(Treatment) – log2(TCPS)). Arrows indicate activation and T-blocks indicate inhibition of a downstream component. Dashed arrows and dashed T-blocks indicate less recognized associations. Reprinted with permission from Ref. [].
